EC 2.8.2.1: aryl sulfotransferase (BRENDA) (part 3 of 10)
Substrates and products in Homo sapiens: 3'-phosphoadenylyl sulfate + p-nitrophenol -> adenosine 3',5'-bisphosphate + p-nitrophenyl sulfate [Nishimuta 2007]; 3'-phosphoadenylyl sulfate + ritodrine -> adenosine 3',5'-bisphosphate + ? (as ritodrine hydrochloride) [Nishimuta 2007]; 3'-phosphoadenylyl sulfate + salbutamol -> adenosine 3',5'-bisphosphate + ? (as salbutamol hemisulfate) [Nishimuta 2007]; 3'-phosphoadenylyl sulfate + terbutaline -> adenosine 3',5'-bisphosphate + ? (as terbutaline hemisulfate) [Nishimuta 2007]; 3'-phosphoadenylyl sulfate + 5-amino-2-(4-amino-3-fluorophenyl)-6,8-difluoro-7-methyl-4H-1-benzopyran-4-one -> adenosine 3',5'-bisphosphate + ? (i.e. aminoflavone) [Meng 2006]; 3'-phosphoadenylyl sulfate + 2,3,3',5,5',6-hexachlorobiphenyl-4'-yl -> adenosine 3',5'-bisphosphate + 2,2',3,3',5,5'-hexachlorobiphenyl-4'-yl sulfate [Wang 2006a]; 3'-phosphoadenylyl sulfate + 2,3,5,5',6-pentachlorobiphenyl-4'-yl -> adenosine 3',5'-bisphosphate + 2,2',3,3',5'-pentachlorobiphenyl-4'-yl sulfate [Wang 2006a]; 3'-phosphoadenylyl sulfate + 3',4',5-trichlorobiphenyl-2-yl -> adenosine 3',5'-bisphosphate + 3',4',5-trichlorobiphenyl-2-yl sulfate [Wang 2006a]; 3'-phosphoadenylyl sulfate + 4-chlorobiphenyl-3'-ol -> adenosine 3',5'-bisphosphate + 4'-chlorobiphenyl-3-yl sulfate (low activity) [Wang 2006a]; 3'-phosphoadenylyl sulfate + 4-chlorobiphenyl-4'-ol -> adenosine 3',5'-bisphosphate + 4'-chlorobiphenyl-4-yl sulfate (low activity) [Wang 2006a]; 3'-phosphoadenylyl sulfate + apigenin -> adenosine 3',5'-bisphosphate + ? [Ung 2007]; 3'-phosphoadenylyl sulfate + chrysin -> adenosine 3',5'-bisphosphate + ? (substrate of allozyme SULT1A1*1) [Ung 2007]; 3'-phosphoadenylyl sulfate + epicatechin -> adenosine 3',5'-bisphosphate + ? [Ung 2007]; 3'-phosphoadenylyl sulfate + quercetin -> adenosine 3',5'-bisphosphate + ? (allozyme SULT1A1*1) [Ung 2007]; 3'-phosphoadenylyl sulfate + resveratrol -> adenosine 3',5'-bisphosphate + ? [Ung 2007]; SULT1A1 catalyzes the sulfation of small planar phenolic compounds, substrate specificity of the three allozymes SULT1A1*1, *2, and *3, overview [Ung 2007]; 3'-phosphoadenylyl sulfate + trans-4-hydroxytamoxifen -> adenosine 3',5'-bisphosphate + trans-4-(sulfooxy)tamoxifen (substrate of the allozymes SULT1A1*2 and SULT1A1*1) [Ohtake 2006]; 3'-phosphoadenylyl sulfate + aristolochic acid -> adenosine 3',5'-bisphosphate + ? (in renal target tissue, good substrate of SULT1A1) [Meinl 2006]; 3'-phosphoadenylyl sulfate + 6-hydroxydopamine -> adenosine 3',5'-bisphosphate + ? (specific substrate of SULT1A3, no activity with other SULT isozymes) [Yasuda 2007b]
Substrates and products in Homo sapiens: 3'-phosphoadenylyl sulfate + 7-hydroxyserotonin -> adenosine 3',5'-bisphosphate + ? (specific substrate of SULT1A3, no activity with other SULT isozymes) [Yasuda 2007b]; DOPA and 6-hydroxy-DOPA are poor substrates for SULT1A3 [Yasuda 2007b]; 3'-phosphoadenylyl sulfate + 17beta-estradiol -> adenosine 3',5'-bisphosphate + ? [Nagar 2006]; 3'-phosphoadenylyl sulfate + 2-methoxyestradiol -> adenosine 3',5'-bisphosphate + ? [Nagar 2006]; 3'-phosphoadenylyl sulfate + 4-hydroxytamoxifen -> adenosine 3',5'-bisphosphate + 4-(sulfooxy)tamoxifen [Nagar 2006, Nowell 2006]; substrate specifiicty of SULT1A1*1, *2, and *3, allozyme activities against catecholestrogens and dietary flavonoids, overview [Nagar 2006]; SULT1A1 catalyzes the sulfation of the active metabolizes of tamoxifen and endoxifen [Nowell 2006]; 3'-phosphoadenylyl sulfate + 1-naphthol -> adenosine 3',5'-bisphosphate + 1-naphthyl sulfate (SULT1B1) [Allali-Hassani 2007]; role for 3'-phosphoadenylyl sulfate in priming the conformation of substrate binding loops, overview, substrate specificities and binding structures of SULT1B1, SULT1A1, SULT1A3, SULT1C1, SULT1C2, and SULT1C3, overview [Allali-Hassani 2007]; 3'-phosphoadenylyl sulfate + 3alpha-hydroxytibolone -> adenosine 3',5'-bisphosphate + 3alpha-sulfooxytibolone O-sulfate [Wang 2006b]; 3'-phosphoadenylyl sulfate + 3beta-hydroxytibolone -> adenosine 3',5'-bisphosphate + 3beta-sulfooxytibolone O-sulfate [Wang 2006b]; 3'-phosphoadenylyl sulfate + 17beta-estradiol -> adenosine 3',5'-bisphosphate + ? (SULT1A1) [Yasuda 2007c]; 3'-phosphoadenylyl sulfate + 17beta-estradiol -> adenosine 3',5'-bisphosphate + ? (SULT1A3) [Yasuda 2007c]; 3'-phosphoadenylyl sulfate + 17beta-estradiol -> adenosine 3',5'-bisphosphate + ? (SULT1A2) [Yasuda 2007c]; 3'-phosphoadenylyl sulfate + 17beta-estradiol -> adenosine 3',5'-bisphosphate + ? (SULT1C*2) [Yasuda 2007c]; 3'-phosphoadenylyl sulfate + 2-naphthylamine -> adenosine 3',5'-bisphosphate + 2-naphthylamine sulfate (SULT1A1) [Yasuda 2007c]; 3'-phosphoadenylyl sulfate + 2-naphthylamine -> adenosine 3',5'-bisphosphate + 2-naphthylamine sulfate (SULT1A3) [Yasuda 2007c]; 3'-phosphoadenylyl sulfate + 2-naphthylamine -> adenosine 3',5'-bisphosphate + 2-naphthylamine sulfate (SULT1A2) [Yasuda 2007c]; 3'-phosphoadenylyl sulfate + 2-naphthylamine -> adenosine 3',5'-bisphosphate + 2-naphthylamine sulfate (SULT1B2) [Yasuda 2007c]; 3'-phosphoadenylyl sulfate + 2-naphthylamine -> adenosine 3',5'-bisphosphate + 2-naphthylamine sulfate (SULT1C*2) [Yasuda 2007c]
Substrates and products in Homo sapiens: 3'-phosphoadenylyl sulfate + caffeic acid -> adenosine 3',5'-bisphosphate + ? (SULT1A1) [Yasuda 2007c]; 3'-phosphoadenylyl sulfate + caffeic acid -> adenosine 3',5'-bisphosphate + ? (SULT1A3) [Yasuda 2007c]; 3'-phosphoadenylyl sulfate + caffeic acid -> adenosine 3',5'-bisphosphate + ? (SULT1A2) [Yasuda 2007c]; 3'-phosphoadenylyl sulfate + caffeic acid -> adenosine 3',5'-bisphosphate + ? (SULT1C*2) [Yasuda 2007c]; 3'-phosphoadenylyl sulfate + catechol -> adenosine 3',5'-bisphosphate + ? (SULT1A1) [Yasuda 2007c]; 3'-phosphoadenylyl sulfate + catechol -> adenosine 3',5'-bisphosphate + ? (SULT1A3) [Yasuda 2007c]; 3'-phosphoadenylyl sulfate + catechol -> adenosine 3',5'-bisphosphate + ? (SULT1A2) [Yasuda 2007c]; 3'-phosphoadenylyl sulfate + catechol -> adenosine 3',5'-bisphosphate + ? (SULT1C*2) [Yasuda 2007c]; 3'-phosphoadenylyl sulfate + N-hydroxy-4-aminobiphenyl -> adenosine 3',5'-bisphosphate + N-(sulfooxy)biphenyl 4-amine (SULT1A1) [Yasuda 2007c]; 3'-phosphoadenylyl sulfate + N-hydroxy-4-aminobiphenyl -> adenosine 3',5'-bisphosphate + N-(sulfooxy)biphenyl 4-amine (SULT1A3) [Yasuda 2007c]; 3'-phosphoadenylyl sulfate + N-hydroxy-4-aminobiphenyl -> adenosine 3',5'-bisphosphate + N-(sulfooxy)biphenyl 4-amine (SULT1A2) [Yasuda 2007c]; 3'-phosphoadenylyl sulfate + N-hydroxy-4-aminobiphenyl -> adenosine 3',5'-bisphosphate + N-(sulfooxy)biphenyl-4-amine (SULT1C*2) [Yasuda 2007c]; no activity with caffeic acid, catechol, 17beta-estradiol, N-hydroxy-4-aminobiphenyl, DDT, 4-aminobiphenyl and 2-amino-1-methyl-6-phenylimidazo[4,5-b]pyridine by SULT1B2 [Yasuda 2007c]; no activity with DDT, 4-aminobiphenyl and 2-amino-1-methyl-6-phenylimidazo[4,5-b]pyridine by SULT1A1 [Yasuda 2007c]; no activity with DDT, 4-aminobiphenyl and 2-amino-1-methyl-6-phenylimidazo[4,5-b]pyridine by SULT1A2 [Yasuda 2007c]; no activity with DDT, 4-aminobiphenyl and 2-amino-1-methyl-6-phenylimidazo[4,5-b]pyridine by SULT1A3 [Yasuda 2007c]; no activity with DDT, 4-aminobiphenyl and 2-amino-1-methyl-6-phenylimidazo[4,5-b]pyridine by SULT1C*2 [Yasuda 2007c]; 3'-phosphoadenylyl sulfate + butylparaben -> adenosine 3',5'-bisphosphate + butylparaben sulfate [Prusakiewicz 2007]; 3'-phosphoadenylyl sulfate + resveratrol -> adenosine 3',5'-bisphosphate + trans-resveratrol-3-O sulfate (3,4',5-trihydroxy-trans-stilbene) [Murias 2008]; 3'-phosphoadenosine 5'-phosphosulfate + 4-nitrophenol -> adenosine 3',5'-bisphosphate + 4-nitrophenyl sulfate [Yeo 2010]; 3'-phosphoadenylyl sulfate + 4-methylumbelliferone <=> adenosine 3',5'-bisphosphate + 4-methylumbelliferyl sulfate [Lu 2010]
Substrates and products in Homo sapiens: adenosine 3',5'-bisphosphate + 4-methylumbelliferyl sulfate <=> 3'-phosphoadenylyl sulfate + 4-methylumbelliferone [Lu 2010]; 3'-phosphoadenylyl sulfate + 2-naphthol -> adenosine 3',5'-bisphosphate + 2-naphthyl sulfate [Berger 2011]; 3'-phosphoadenylyl sulfate + 3-cyano-7-hydroxycoumarin -> ? [Berger 2011]; 3'-phosphoadenylyl sulfate + dopamine -> adenosine 3',5'-bisphosphate + dopaminyl sulfate [Yoshinari 2011]; epigallocatechin gallate is not a substrate [Wang 2016]; 3'-phosphoadenylylsulfate + benzyl alcohol -> adenosine 3',5'-bisphosphate + benzyl sulfate [Zhang 2016]; 3'-phosphoadenylyl sulfate + acetaminophen -> adenosine 3',5'-bisphosphate + ? [Bairam 2018]; 3'-phosphoadenylyl sulfate + morphine -> adenosine 3',5'-bisphosphate + ? [Bairam 2018]; 3'-phosphoadenylyl sulfate + O-desmethyl tramadol -> adenosine 3',5'-bisphosphate + ? [Bairam 2018]; 3'-phosphoadenylyl sulfate + tapentadol -> adenosine 3',5'-bisphosphate + ? [Bairam 2018]; 3'-phosphoadenylyl sulfate + 2-amino-1-methyl-6-phenylimidazo[4,5-b]pyridine -> adenosine 3',5'-bisphosphate + ? [Chevereau 2017]; 3'-phosphoadenylyl sulfate + 2-amino-3-methyl-9H-pyrido[2,3-b]indole -> adenosine 3',5'-bisphosphate + ? [Chevereau 2017]; 3'-phosphoadenylyl sulfate + 2-amino-9H-pyrido[2,3-b]indole -> adenosine 3',5'-bisphosphate + ? [Chevereau 2017]; 3'-phosphoadenylyl sulfate + 3-amino-1-methyl-5H-pyrido[4,3-b]indole -> adenosine 3',5'-bisphosphate + ? [Chevereau 2017]; 3'-phosphoadenylyl sulfate + 7-methylimidazo[1,2-a:5,4-b']dipyridin-2-amine -> adenosine 3',5'-bisphosphate + ? [Chevereau 2017]; 3'-phosphoadenylyl sulfate + 9-(4'-aminophenyl)-9H-pyrido[3,4-b]indole -> adenosine 3',5'-bisphosphate + ? [Chevereau 2017]; 3'-phosphoadenylyl sulfate + imidazo[1,2-a:5,4-b']dipyridin-2-amine -> adenosine 3',5'-bisphosphate + ? [Chevereau 2017]; 3'-phosphoadenylyl sulfate + 1-naphthol -> adenosine 3',5'-bisphosphate + 1-naphthyl sulfate [Tibbs 2016]; 3'-phosphoadenylyl sulfate + dextrorphan -> adenosine 3',5'-bisphosphate + dextrorphan sulfate (i.e. active metabolite of the antitussive dextromethorphan) [Yamamoto 2016]; 3'-phosphoadenylyl sulfate + dopamine -> adenosine 3',5'-bisphosphate + ? [Yamamoto 2016]; 3'-phosphoadenylyl sulfate + N-hydroxyaristolactam I -> adenosine 3',5'-bisphosphate + N-hydroxyaristolactam I sulfate [Hashimoto 2016]; 3'-phosphoadenylyl sulfate + doxorubicin -> adenosine 3',5'-bisphosphate + ? [Luo 2016]; 3'-phosphoadenylyl sulfate + epirubicin -> adenosine 3',5'-bisphosphate + ? [Luo 2016]
Substrates and products in Homo sapiens: 3'-phosphoadenylyl sulfate + genistein -> adenosine 3',5'-bisphosphate + genistein 4'-sulfate [Shimohira 2017]; 3'-phosphoadenylyl sulfate + genistein -> adenosine 3',5'-bisphosphate + genistein 7-sulfate [Shimohira 2017]; 3'-phosphoadenylyl sulfate + rotigotine -> adenosine 3',5'-bisphosphate + rotigotine 1-O-sulfate (i.e. (6S)-6-[propyl[2-(thiophen-2-yl)ethyl]amino]-5,6,7,8-tetrahydronaphthalen-1-ol, non-ergoline dopamine agonist) [Jia 2016]
Metals and ions in Homo sapiens: no effect: Mg2+ [Weinshilboum 1986]; Mn2+ (stimulates M-PST about 3.5fold, with substrate D-tyrosine) [Sakakibara 1998]; Mn2+ (stimulates, higher effect with D-isomers of 3,4-dihydroxyphenylalanine and tyrosine than with the L-isomer as substrates, highly stereospecific, kinetics) [Pai 2002]; Mn2+ (complex formation with the substrate enhances the stimulating effect) [Pai 2002]; Mn2+ (P-PST, slightly stimulating with acetaminophen as substrate) [Sugahara 2003]; Mn2+ (stimulates. Asp86 appears to be critical for the Mn2+-stimulation of the Dopa/tyrosine-sulfating activity of SULT1A3) [Lu 2005]; Mg2+ (activates) [Wang 2006b]; NaCl (activates) [Wang 2006b]
Activators (+) in Homo sapiens: ferulic acid (activation of M-PST) [Yeh 2003]; gallic acid (activation of P-PST and M-PST) [Yeh 2003]; gentisic acid (activation of P-PST and M-PST) [Yeh 2003]; m-coumaric acid (activation of P-PST) [Yeh 2003]; o-coumaric acid (activation of P-PST) [Yeh 2003]; p-coumaric acid (activation of P-PST) [Yeh 2003]; p-hydroxybenzoic acid (activation of P-PST and M-PST) [Yeh 2003]; structural basis for activation, mechanism [Duffel 2001]; when p-hydroxybenzoic acid is combined with each of the other phenolic acids, a synergistic effect with respect to the promotion of PST-P activity is obtained. A potential synergistic effect for the PST-P activity is found in the following combination: p-hydroxybenzoic acid + gallic acid + gentisic acid, p-hydroxybenzoic acid + gallic acid + m-coumaric acid, p-hydroxybenzoic acid + o-coumaric acid + p-coumaric acid, p-hydroxybenzoic acid + o-coumaric acid + m-coumaric acid, gallic acid + gentisic acid + p-coumaric acid, and gallic acid + o-coumaric acid + m-coumaric acid [Yeh 2004]; morpholinosydnonimine (i.e. SIN-1, a peroxynitrite generator, activates SULT1A3 in vivo in Hep-G2 cells) [Yasuda 2007a]; 5-amino-2-(4-amino-3-fluorophenyl)-6,8-difluoro-7-methyl-4H-1-benzopyran-4-one induces the expression of SULT1A1 via the aryl hydrocarbon receptor, AhR, signaling pathway, mechanism, overview [Meng 2006]; glucocorticoids and prednisolone induce SULT1A3 activity on dopamine 1.2-1.8fold, but not SULT1A1, no effect by dexamethasone in Hep-G2 cells on SULT1A3 activity on 4-nitrophenol [Bian 2007]
Inhibitors (-) in Homo sapiens: 2,6-Dichloro-4-nitrophenol (2 forms, TL: relatively resistant to inhibition by 2,6-dichloro-4-nitrophenol, TS: relatively sensitive to 2,6-dichloro-4-nitrophenol) [Weinshilboum 1986]; ATP [Weinshilboum 1986]; no inhibition by normetanephrine, metanephrine, dopamine, the presence of an amino group on the side chain which is positively charged at pH 7.4 drastically decreases inhibitory power, substrate inhibition for most compounds at concentrations exceeding approximately 5times the Km [Weinshilboum 1986]; 2,6-Dichloro-4-nitrophenol [Veronese 1994, Kudlacek 1995]; 2,6-Dichloro-4-nitrophenol (PI-PST and PII-PST) [Whittemore 1986]; 3'-phosphoadenylylsulfate (substrate inhibition) [Whittemore 1986]; NaCl (PI-PST: 50% inhibition at 100 mM, PII-PST: 20% inhibition at 0.3 M) [Whittemore 1986]; NEM [Falany 1990]; Phenylglyoxal [Falany 1990]; adenosine 3',5'-bisphosphate [Whittemore 1985]; ATP (M-PST) [Whittemore 1985]; NaCl (50% inhibition at: 325 mM; M-PST) [Whittemore 1985]; NaCl (TL-PST is more resistant to inhibition as TS-PST) [Kudlacek 1995]; 1-hydroxy-4-ethylbenzene [Harris 2000]; 2-Ethylphenol (inhibits SULT1A1/2 and SULT1A3) [Harris 2000]; 2-n-propylphenol (inhibits SULT1A1/2, but not SULT1A3) [Harris 2000]; 2-sec-Butylphenol (inhibits SULT1A1/2, but not SULT1A3) [Harris 2000]; 2-sec-propylphenol (inhibits SULT1A1/2 and SULT1A3) [Harris 2000]; 2-tert-butylphenol (inhibits SULT1A1/2, but not SULT1A3) [Harris 2000]; 4-n-amylphenol (inhibits SULT1A1/2, but not SULT1A3) [Harris 2000]; 4-n-heptylphenol (inhibits SULT1A1/2, but not SULT1A3) [Harris 2000]; 4-n-nonylphenol (inhibits SULT1A1/2, but not SULT1A3) [Harris 2000]; 4-n-octylphenol (inhibits SULT1A1/2, but not SULT1A3) [Harris 2000]; 4-nitrophenol (SULT1A1/2) [Harris 2000]; 2,6-Dichloro-4-nitrophenol (SULT1A1 is more sensitive than SULT1A3) [Dubin 2001]; NaCl (SULT1A1 is more sensitive than SULT1A3) [Dubin 2001]; Mefenamic acid [Honma 2001, Senggunprai 2009]; 2,3-Butanedione (Arg-specific modification reagent; SULT1A1, inactivation) [Chen 2003]; caffeic acid (inhibition of P-PST and M-PST) [Yeh 2003]; chlorogenic acid (inhibition of P-PST and M-PST) [Yeh 2003]; protocatechuic acid (inhibition of P-PST and M-PST) [Yeh 2003]; Sinapic acid (inhibition of P-PST and M-PST) [Yeh 2003]; syringic acid (inhibition of P-PST and M-PST) [Yeh 2003]; vanillic acid (inhibition of P-PST and M-PST) [Yeh 2003]; Co2+ (P-PST, not M-PST; P-PST, slightly inhibiting with minoxidil as substrate) [Sugahara 2003]
Inhibitors (-) in Homo sapiens: Cu2+ (M-PST and P-PST, strong inhibition) [Sugahara 2003]; Fe2+ (M-PST, not P-PST) [Sugahara 2003]; Hg2+ (M-PST and P-PST, strong inhibition) [Sugahara 2003]; influence of divalent metal ions, overview [Sugahara 2003]; Zn2+ (P-PST and M-PST) [Sugahara 2003]; 2,6-Dichloro-4-nitrophenol (strong) [Duffel 2001]; structural basis for inhibition, mechanism [Duffel 2001]; Pentachlorophenol (strong) [Duffel 2001]; diethyldicarbonate (His108 is critical for activity) [Chen 2004]; 4-nitrophenol (substrate inhibition at high concentrations, enzyme form SULT1A1) [Barnett 2004]; dopamine (substrate inhibition at high concentrations, SULT1A3; wild-type enzyme SULT1A1 shows no substrate inhibition, mutant enzyme F247L shows substrate inhibition) [Barnett 2004]; SULT1A3 shows no substrate inhibition by 4-nitrophenol [Barnett 2004]; 4-nitrophenol (strong substrate inhibition above 0.0025 mM, enzyme form SULT1A1) [Novakova 2004]; adenosine 3',5'-bisphosphate (strong inhibitor, enzyme form SULT1A1) [Novakova 2004]; 2,6-Dichloro-4-nitrophenol (IC50: 0.0019 mM, enzyme form SULT1A1; IC50: 0.52 mM, enzyme form SULT1A3) [Ebmeier 2004]; daidzein (0.01 mM, 29% inhibition, enzyme form SULT1A3; 0.01 mM, 69% inhibition, enzyme form SULT1A1) [Ebmeier 2004]; genistein (0.01 mM, 19% inhibition, enzyme form SULT1A3; 0.01 mM, 80% inhibition, enzyme form SULT1A1) [Ebmeier 2004]; NaCl (IC50: 178.7 mM, enzyme form SULT1A3; IC50: 62.5 mM, enzyme form SULT1A1) [Ebmeier 2004]; enzyme form SULT1A1 is significantly inhibited by all beverages examined (grapefruit juice, orange juice, green tea and black tea) at a concentration of 10%. Green tea and black tea exhibit potent inhibition, even at a concentration of 5%, they both inhibit SULT1A1 by 100%; enzyme form SULT1A3 is significantly inhibited by all beverages examined (grapefruit juice, orange juice, green tea and black tea) at a concentration of 10%. Green tea and black tea exhibit potent inhibition, even at a concentration of 5%, they both inhibit SULT1A3 by more than 95% [Nishimuta 2005]; 2-Aminophenol (substrate inhibition of SULT1A1) [Riches 2007]; 4-nitrophenol (substrate inhibition of SULT1A1) [Riches 2007]; dopamine 3-O-sulfate (35-85% product inhibition of SULT1A3) [Itaeaho 2007]; dopamine 4-O-sulfate (40-80% product inhibition of SULT1A3) [Itaeaho 2007]; (+)-catechin [Nishimuta 2007]; (-)-epicatechin (complete inhibition of SULT1A1) [Nishimuta 2007]; (-)-epicatechin gallate (almost complete inhibition of SULT1A1; almost complete inhibition of SULT1A3) [Nishimuta 2007]
Inhibitors (-) in Homo sapiens: (-)-epigallocatechin (complete inhibition of SULT1A1) [Nishimuta 2007]; (-)-epigallocatechin gallate (almost complete inhibition of SULT1A1; almost complete inhibition of SULT1A3) [Nishimuta 2007]; 6',7'-dihydroxybergamottin (inhibition of SULT1A1; significantly inhibits the activity of SULT1A1) [Nishimuta 2007]; bergamottin (inhibition of SULT1A1; inhibition of SULT1A3; significantly inhibits the activity of SULT1A1) [Nishimuta 2007]; grapefruit juice and orange juice show a weak inhibition of SULT1A3, green tea, black tea and oolong tea show a good inhibition of SULT1A3; naringin and bergamottin do not inhibit SULT1A1, inhibitory effects of grapefruit juice, orange juice, green tea, black tea and oolong tea and their constituents on the activities of SULT1A1 and SULT1A3, inhibitory action of green tea on SULT1A3 is competitive, while that of black tea and oolong tea is mixed competitive/non-competitive, no mechanism-based inhibition, the mode of inhibition is competitive, overview; naringin does not inhibit SULT1A1, grapefruit juice and orange juice show a good inhibition of SULT1A1, green tea, black tea and oolong tea are also inhibitors of SULT1A1; no inhibition of SULT1A3 by 60,70-dihydroxybergamottin, inhibitory effects of grapefruit juice, orange juice, green tea, black tea and oolong tea and their constituents on the activities of SULT1A1 and SULT1A3, inhibitory action of green tea on SULT1A3 is competitive, while that of black tea and oolong tea is mixed competitive/non-competitive, no mechanism-based inhibition, the mode of inhibition is competitive, overview [Nishimuta 2007]; naringenin (inhibition of SULT1A1; partial inhibition of SULT1A3; significantly inhibits the activity of SULT1A1) [Nishimuta 2007]; naringin (inhibition of SULT1A3) [Nishimuta 2007]; nobiletin (belongs to the most potent inhibitors; belongs to the most potent inhibitors, significantly inhibits the activity of SULT1A1; complete inhibition of SULT1A1; partial inhibition of SULT1A3) [Nishimuta 2007]; quercetin (belongs to the most potent inhibitors; belongs to the most potent inhibitors, significantly inhibits the activity of SULT1A1; complete inhibition of SULT1A1; partial inhibition of SULT1A3) [Nishimuta 2007]; tangeretin (belongs to the most potent inhibitors; belongs to the most potent inhibitors, significantly inhibits the activity of SULT1A1; complete inhibition of SULT1A1; partial inhibition of SULT1A3) [Nishimuta 2007]; theaflavin (complete inhibition of SULT1A1; strong inhibition of SULT1A3) [Nishimuta 2007]
Inhibitors (-) in Homo sapiens: thearubigin (complete inhibition of SULT1A1; strong inhibition of SULT1A3) [Nishimuta 2007]; apigenin (antagonizes aminoflavone by inhibiting SULT1A1) [Meng 2006]; daidzein (antagonizes aminoflavone by inhibiting SULT1A1) [Meng 2006]; genistein (antagonizes aminoflavone by inhibiting SULT1A1) [Meng 2006]; 2,3',4,6-tetrachlorobiphenyl-4'-ol (i.e. 4'-OH-CB69; i.e. 4'-OH-CB69) [Wang 2006a]; 2,3,3',5,5',6-hexachlorobiphenyl-4'-ol (i.e. 4'-OH-CB165, a mixed, noncompetitive-uncompetitive inhibitor; i.e. 4'-OH-CB165, a mixed, noncompetitive-uncompetitive inhibitor) [Wang 2006a]; 2,3,3',5,6-pentachlorobiphenyl-4'-ol (i.e. 4'-OH-CB112; i.e. 4'-OH-CB112) [Wang 2006a]; 3',4,5'-trichlorobiphenyl-4'-ol (i.e. 4'-OH-CB39; i.e. 4'-OH-CB39) [Wang 2006a]; 3,3',4-trichlorobiphenyl-6'-ol (i.e. 6'-OH-CB35; i.e. 6'-OH-CB35) [Wang 2006a]; 3,3',5',6-tetrachlorobiphenyl-4'-ol (i.e. 4'-OH-CB72; i.e. 4'-OH-CB72) [Wang 2006a]; 4-chlorobiphenyl-3'-ol (i.e. 3'-OH-CB3, inhibitory effects on different SULT1A1 genotypes, overview; i.e. 3'-OH-CB3, inhibitory effects on different SULT1A1 genotypes, overview) [Wang 2006a]; 4-chlorobiphenyl-4'-ol (i.e. 4'-OH-CB3; i.e. 4'-OH-CB3) [Wang 2006a]; inhibitory potency of diverse derivatives of hydroxylated polychlorobiphenyls, no inhibition by 3,3',4,5,6-pentachlorobiphenyl-4'-ol, 3,3',4,5'-tetrachlorobiphenyl-4'-ol, 3,3',5-trichlorobiphenyl-4'-ol, 3,3',4-trichlorobiphenyl-4'-ol, 2,3',5'-trichlorobiphenyl-4'-ol, 3',5'-dichlorobiphenyl-4'-ol, 4-chlorobiphenyl-2'-ol, overview; inhibitory potency of diverse derivatives of hydroxylated polychlorobiphenyls, no inhibition by 3,3',4,5,6-pentachlorobiphenyl-4'-ol, 3,3',4,5'-tetrachlorobiphenyl-4'-ol, 3,3',5-trichlorobiphenyl-4'-ol, 3,3',4-trichlorobiphenyl-4'-ol, 2,3',5'-trichlorobiphenyl-4'-ol, 3',5'-dichlorobiphenyl-4'-ol, 4-chlorobiphenyl-2'-ol, overview [Wang 2006a]; Acetylsalicylate (binds near enough to the substrate site to prevent catalysis but does not affect dissociation of the substrate-enzyme complex) [King 2006]; Ibuprofen [King 2006]; indomethacin [King 2006]; meclofenamate (binds near enough to the substrate site to prevent catalysis but does not affect dissociation of the substrate-enzyme complex) [King 2006]; oxidation of phenolic substrates to carboxylates inhibits the enzyme in a competitive, reversible manner [King 2006]; naproxen [King 2006]; nimesulide (binds near enough to the substrate site to prevent catalysis but not affect dissociation of the substrate-enzyme complex) [King 2006]

References:
[Weinshilboum 1986] Weinshilboum, R.M. Phenol sulfotransferase in humans: properties, regulation, and function (1986), Fed. Proc., 45, 2223-2228.
[Veronese 1994] Veronese, M.E.; Burgess, W.; Zhu, X.; McManus, M.E. Functional characterization of two human sulphotransferase cDNAs that encode monoamine- and phenol-sulphating forms of phenol sulphotransferase: substrate kinetics, thermal-stability and inhibitor-sensitivity studies (1994), Biochem. J., 302, 497-502.
[Whittemore 1986] Whittemore, R.M.; Pearce, L.B.; Roth, J.A. Purification and kinetic characterization of a phenol-sulfating form of phenol sulfotransferase from human brain (1986), Arch. Biochem. Biophys., 249, 464-471.
[Falany 1990] Falany, C.N.; Vazquez, M.E.; Heroux, J.A.; Roth, J.A. Purification and characterization of human liver phenol-sulfating phenol sulfotransferase (1990), Arch. Biochem. Biophys., 278, 312-318.
[Whittemore 1985] Whittemore, R.M.; Pearce, L.B.; Roth, J.A. Purification and kinetic characterization of a dopamine-sulfating form of phenol sulfotransferase from human brain (1985), Biochemistry, 24, 2477-2482.
[Kudlacek 1995] Kudlacek, P.E.; Clemens, D.L.; Anderson, R.J. Characterization of recombinant human liver thermolabile phenol sulfotransferase with minoxidil as the substrate (1995), Biochem. Biophys. Res. Commun., 210, 363-369.
[Sakakibara 1998] Sakakibara, Y.; Yanagisawa, K.; Takami, Y.; Nakayama, T.; Suiko, M.; Liu, M.C. Molecular cloning, expression, and functional characterization of novel mouse sulfotransferases (1998), Biochem. Biophys. Res. Commun., 247, 681-686.
[Harris 2000] Harris, R.M.; Waring, R.H.; Kirk, C.J.; Hughes, P.J. Sulfation of 'estrogenic' alkylphenols and 17beta-estradiol by human platelet phenol sulfotransferases (2000), J. Biol. Chem., 275, 159-166.
[Dubin 2001] Dubin, R.L.; Hall, C.M.; Pileri, C.L.; Kudlacek, P.E.; Li, X.Y.; Yee, J.A.; Johnson, M.L.; Anderson, R.J. Thermostable (SULT1A1) and thermolabile (SULT1A3) phenol sulfotransferases in human osteosarcoma and osteoblast cells (2001), Bone, 28, 617-624.
[Honma 2001] Honma, W.; Kamiyama, Y.; Yoshinari, K.; Sasano, H.; Shimada, M.; Nagata, K.; Yamazoe, Y. Enzymatic characterization and interspecies difference of phenol sulfotransferases, ST1A forms (2001), Drug Metab. Dispos., 29, 274-281.
[Pai 2002] Pai, T.G.; Ohkimoto, K.; Sakakibara, Y.; Suiko, M.; Sugahara, T.; Liu, M.C. Manganese stimulation and stereospecificity of the Dopa (3,4-dihydroxyphenylalanine)/tyrosine-sulfating activity of human monoamine-form phenol sulfotransferase. Kinetic studies of the mechanism using wild-type and mutant enzymes (2002), J. Biol. Chem., 277, 43813-43820.
[Chen 2003] Chen, G.; Chen, X. Arginine residues in the active site of human phenol sulfotransferase (SULT1A1) (2003), J. Biol. Chem., 278, 36358-36364.
[Yeh 2003] Yeh, C.T.; Yen, G.C. Effects of phenolic acids on human phenolsulfotransferases in relation to their antioxidant activity (2003), J. Agric. Food Chem., 51, 1474-1479.
[Sugahara 2003] Sugahara, T.; Pai, T.G.; Suiko, M.; Sakakibara, Y.; Liu, M.C. Differential roles of human monoamine (M)-form and simple phenol (P)-form phenol sulfotransferases in drug metabolism (2003), J. Biochem., 133, 259-262.
[Duffel 2001] Duffel, M.W.; Marshall, A.D.; McPhie, P.; Sharma, V.; Jakoby, W.B. Enzymatic aspects of the phenol (aryl) sulfotransferases (2001), Drug Metab. Rev., 33, 369-395.
[Lu 2005] Lu, J.H.; Li, H.T.; Liu, M.C.; Zhang, J.P.; Li, M.; An, X.M.; Chang, W.R. Crystal structure of human sulfotransferase SULT1A3 in complex with dopamine and 3'-phosphoadenosine 5'-phosphate (2005), Biochem. Biophys. Res. Commun., 335, 417-423.
[Chen 2004] Chen, G. Histidine residues in human phenol sulfotransferases (2004), Biochem. Pharmacol., 67, 1355-1361.
[Yeh 2004] Yeh, C.T.; Shih, P.H.; Yen, G.C. Synergistic effect of antioxidant phenolic acids on human phenolsulfotransferase activity (2004), J. Agric. Food Chem., 52, 4139-4143.
[Barnett 2004] Barnett, A.C.; Tsvetanov, S.; Gamage, N.; Martin, J.L.; Duggleby, R.G.; McManus, M.E. Active site mutations and substrate inhibition in human sulfotransferase 1A1 and 1A3 (2004), J. Biol. Chem., 279, 18799-18805.
[Novakova 2004] Novakova, S.; Van Dyck, S.; Glatz, Z.; Van Schepdael, A.; Hoogmartens, J. Study of enzyme kinetics of phenol sulfotransferase by electrophoretically mediated microanalysis (2004), J. Chromatogr. A, 1032, 319-326.
[Ebmeier 2004] Ebmeier, C.C.; Anderson, R.J. Human thyroid phenol sulfotransferase enzymes 1A1 and 1A3: activities in normal and diseased thyroid glands, and inhibition by thyroid hormones and phytoestrogens (2004), J. Clin. Endocrinol. Metab., 89, 5597-5605.
[Nishimuta 2005] Nishimuta, H.; Tsujimoto, M.; Ogura, K.; Hiratsuka, A.; Ohtani, H.; Sawada, Y. Inhibitory effects of various beverages on ritodrine sulfation by recombinant human sulfotransferase isoforms SULT1A1 and SULT1A3 (2005), Pharm. Res., 22, 1406-1410.
[Yasuda 2007a] Yasuda, S.; Idell, S.; Liu, M.C. Generation and release of nitrotyrosine O-sulfate by HepG2 human hepatoma cells upon SIN-1 stimulation: identification of SULT1A3 as the enzyme responsible (2007), Biochem. J., 401, 497-503.
[Riches 2007] Riches, Z.; Bloomer, J.C.; Coughtrie, M.W. Comparison of 2-aminophenol and 4-nitrophenol as in vitro probe substrates for the major human hepatic sulfotransferase, SULT1A1, demonstrates improved selectivity with 2-aminophenol (2007), Biochem. Pharmacol., 74, 352-358.
[Itaeaho 2007] Itaeaho, K.; Alakurtti, S.; Yli-Kauhaluoma, J.; Taskinen, J.; Coughtrie, M.W.; Kostiainen, R. Regioselective sulfonation of dopamine by SULT1A3 in vitro provides a molecular explanation for the preponderance of dopamine-3-O-sulfate in human blood circulation (2007), Biochem. Pharmacol., 74, 504-510.
[Nishimuta 2007] Nishimuta, H.; Ohtani, H.; Tsujimoto, M.; Ogura, K.; Hiratsuka, A.; Sawada, Y. Inhibitory effects of various beverages on human recombinant sulfotransferase isoforms SULT1A1 and SULT1A3 (2007), Biopharm. Drug Dispos., 28, 491-500.
[Meng 2006] Meng, L.H.; Shankavaram, U.; Chen, C.; Agama, K.; Fu, H.Q.; Gonzalez, F.J.; Weinstein, J.; Pommier, Y. Activation of aminoflavone (NSC 686288) by a sulfotransferase is required for the antiproliferative effect of the drug and for induction of histone gamma-H2AX (2006), Cancer Res., 66, 9656-9664.
[Wang 2006a] Wang, L.Q.; Lehmler, H.J.; Robertson, L.W.; James, M.O. Polychlorobiphenylols are selective inhibitors of human phenol sulfotransferase 1A1 with 4-nitrophenol as a substrate (2006), Chem. Biol. Interact., 159, 235-246.
[King 2006] King, R.S.; Ghosh, A.A.; Wu, J. Inhibition of human phenol and estrogen sulfotransferase by certain non-steroidal anti-inflammatory agents (2006), Curr. Drug Metab., 7, 745-753.
[Ung 2007] Ung, D.; Nagar, S. Variable sulfation of dietary polyphenols by recombinant human sulfotransferase (SULT) 1A1 genetic variants and SULT1E1 (2007), Drug Metab. Dispos., 35, 740-746.
[Ohtake 2006] Ohtake, E.; Kakihara, F.; Matsumoto, N.; Ozawa, S.; Ohno, Y.; Hasegawa, S.; Suzuki, H.; Kubota, T. Frequency distribution of phenol sulfotransferase 1A1 activity in platelet cells from healthy Japanese subjects (2006), Eur. J. Pharm. Sci., 28, 272-277.
[Meinl 2006] Meinl, W.; Pabel, U.; Osterloh-Quiroz, M.; Hengstler, J.G.; Glatt, H. Human sulphotransferases are involved in the activation of aristolochic acids and are expressed in renal target tissue (2006), Int. J. Cancer, 118, 1090-1097.
[Yasuda 2007b] Yasuda, S.; Liu, M.Y.; Suiko, M.; Sakakibara, Y.; Liu, M.C. Hydroxylated serotonin and dopamine as substrates and inhibitors for human cytosolic SULT1A3 (2007), J. Neurochem., 103, 2679-2689.
[Bian 2007] Bian, H.S.; Ngo, S.Y.; Tan, W.; Wong, C.H.; Boelsterli, U.A.; Tan, T.M. Induction of human sulfotransferase 1A3 (SULT1A3) by glucocorticoids (2007), Life Sci., 81, 1659-1667.
[Nagar 2006] Nagar, S.; Walther, S.; Blanchard, R.L. Sulfotransferase (SULT) 1A1 polymorphic variants *1, *2, and *3 are associated with altered enzymatic activity, cellular phenotype, and protein degradation (2006), Mol. Pharmacol., 69, 2084-2092.
[Nowell 2006] Nowell, S.; Falany, C.N. Pharmacogenetics of human cytosolic sulfotransferases (2006), Oncogene, 25, 1673-1678.
[Allali-Hassani 2007] Allali-Hassani, A.; Pan, P.W.; Dombrovski, L.; Najmanovich, R.; Tempel, W.; Dong, A.; Loppnau, P.; Martin, F.; Thonton, J.; Edwards, A.M.; Bochkarev, A.; Plotnikov, A.N.; Vedadi, M.; Arrowsmith, C.H. Structural and chemical profiling of the human cytosolic sulfotransferases (2007), PLoS Biol., 5, 1063-1078.
[Wang 2006b] Wang, M.; Ebmeier, C.C.; Olin, J.R.; Anderson, R.J. Sulfation of tibolone metabolites by human postmenopausal liver and small intestinal sulfotransferases (SULTs) (2006), Steroids, 71, 343-351.
[Yasuda 2007c] Yasuda, S.; Idell, S.; Fu, J.; Carter, G.; Snow, R.; Liu, M.C. Cigarette smoke toxicants as substrates and inhibitors for human cytosolic SULTs (2007), Toxicol. Appl. Pharmacol., 221, 13-20.
[Prusakiewicz 2007] Prusakiewicz, J.J.; Harville, H.M.; Zhang, Y.; Ackermann, C.; Voorman, R.L. Parabens inhibit human skin estrogen sulfotransferase activity: possible link to paraben estrogenic effects (2007), Toxicology, 232, 248-256.
[Murias 2008] Murias, M.; Miksits, M.; Aust, S.; Spatzenegger, M.; Thalhammer, T.; Szekeres, T.; Jaeger, W. Metabolism of resveratrol in breast cancer cell lines: Impact of sulfotransferase 1A1 expression on cell growth inhibition (2008), Cancer Lett., 261, 172-182.
[Senggunprai 2009] Senggunprai, L.; Yoshinari, K.; Yamazoe, Y. Inhibitory effects of kynurenic acid, a tryptophan metabolite, and its derivatives on cytosolic sulfotransferases (2009), Biochem. J., 422, 455-462.
[Yeo 2010] Yeo, M.; Na, Y.M.; Kim, D.K.; Kim, Y.B.; Wang, H.J.; Lee, J.A.; Cheong, J.Y.; Lee, K.J.; Paik, Y.K.; Cho, S.W. The loss of phenol sulfotransferase 1 in hepatocellular carcinogenesis (2010), Proteomics, 10, 266-276.
[Lu 2010] Lu, L.Y.; Hsu, Y.C.; Yang, Y.S. Spectrofluorometric assay for monoamine-preferring phenol sulfotransferase (SULT1A3) (2010), Anal. Biochem., 404, 241-243.
[Berger 2011] Berger, I.; Guttman, C.; Amar, D.; Zarivach, R.; Aharoni, A. The molecular basis for the broad substrate specificity of human sulfotransferase 1A1 (2011), PLoS ONE, 6, e26794.
[Yoshinari 2011] Yoshinari, K.; Sakamoto, M.; Senggunprai, L.; Yamazoe, Y. Clioquinol is sulfated by human jejunum cytosol and SULT1A3, a human-specific dopamine sulfotransferase (2011), Toxicol. Lett., 206, 229-233.
[Wang 2016] Wang, T.; Cook, I.; Leyh, T.S. Isozyme specific allosteric regulation of human sulfotransferase 1A1 (2016), Biochemistry, 55, 4036-4046.
[Zhang 2016] Zhang, L.; Kurogi, K.; Liu, M.; Schnapp, A.; Williams, F.; Sakakibara, Y.; Suiko, M.; Liu, M. Sulfation of benzyl alcohol by the human cytosolic sulfotransferases (SULTs): A systematic analysis (2016), J. Appl. Toxicol., 36, 1090-1094.
[Bairam 2018] Bairam, A.F.; Rasool, M.I.; Alherz, F.A.; Abunnaja, M.S.; El Daibani, A.A.; Kurogi, K.; Liu, M.C. Effects of human SULT1A3/SULT1A4 genetic polymorphisms on the sulfation of acetaminophen and opioid drugs by the cytosolic sulfotransferase SULT1A3 (2018), Arch. Biochem. Biophys., 648, 44-52 .
[Chevereau 2017] Chevereau, M.; Glatt, H.; Zalko, D.; Cravedi, J.P.; Audebert, M. Role of human sulfotransferase 1A1 and N-acetyltransferase 2 in the metabolic activation of 16 heterocyclic amines and related heterocyclics to genotoxicants in recombinant V79 cells (2017), Arch. Toxicol., 91, 3175-3184 .
[Tibbs 2016] Tibbs, Z.; Falany, C. An engineered heterodimeric model to investigate SULT1B1 dependence on intersubunit communication (2016), Biochem. Pharmacol., 115, 123-133 .
[Yamamoto 2016] Yamamoto, A.; Kurogi, K.; Schiefer, I.T.; Liu, M.Y.; Sakakibara, Y.; Suiko, M.; Liu, M.C. Human cytosolic sulfotransferase SULT1A3 mediates the sulfation of dextrorphan (2016), Biol. Pharm. Bull., 39, 1432-1436 .
[Hashimoto 2016] Hashimoto, K.; Zaitseva, I.N.; Bonala, R.; Attaluri, S.; Ozga, K.; Iden, C.R.; Johnson, F.; Moriya, M.; Grollman, A.P.; Sidorenko, V.S. Sulfotransferase-1A1-dependent bioactivation of aristolochic acid I and N-hydroxyaristolactam I in human cells (2016), Carcinogenesis, 37, 647-655 .
[Luo 2016] Luo, L.; Zhou, C.; Hui, Y.; Kurogi, K.; Sakakibara, Y.; Suiko, M.; Liu, M.C. Human cytosolic sulfotransferase SULT1C4 mediates the sulfation of doxorubicin and epirubicin (2016), Drug Metab. Pharmacokinet., 31, 163-166 .
[Shimohira 2017] Shimohira, T.; Kurogi, K.; Hashiguchi, T.; Liu, M.C.; Suiko, M.; Sakakibara, Y. Regioselective production of sulfated polyphenols using human cytosolic sulfotransferase-expressing Escherichia coli cells (2017), J. Biosci. Bioeng., 124, 84-90 .
[Jia 2016] Jia, C.; Luo, L.; Kurogi, K.; Yu, J.; Zhou, C.; Liu, M.-C. Identification of the human SULT enzymes involved in the metabolism of rotigotine (2016), J. Clin. Pharmacol., 56, 754-760 .